A drug group

Name of this drug group: Verosudil
KEGG drug group DG01867

Members
* D10737  Verosudil (USAN/INN)
* D10738  Verosudil hydrochloride (USAN)
